Relations of Homo sapiens CDS1 in Comparative Toxicogenomics Database, through Pathway Commons
Gene-to-gene relations here were derived automatically, often by joining two papers through a shared chemical. They need not mean that one gene acts on the other.

CDS1 has its expression controlled by NOG [PMID 27188386].
CDS1 has its state changed by CYP2A6 [PMID 23825647].
CDS1 is affected by 17beta-estradiol [PMID 19167446]; 2-palmitoylglycerol [PMID 37199045]; Arsenic Trioxide [PMID 29633893]; CGP 52608 [PMID 28238834]; Enterolactone [PMID 19167446]; N(alpha)-methyl-L-tryptophan [PMID 31054353]; N-methyl-4-phenylpyridinium [PMID 24810058]; Nicotine [PMID 23825647]; S-(1,2-dichlorovinyl)-L-cysteine [PMID 35811015]; Selenium [PMID 19244175]; Vitamin E [PMID 19244175]; all-trans-retinoic acid [PMID 21934132]; aristolochic acid A [PMID 33212167]; benzo[a]pyrene [PMID 27901495]; butanal [PMID 26079696]; calcitriol [PMID 16002434, 26485663]; coumestrol [PMID 19167446]; cyclosporin A [PMID 27989131]; dicrotophos [PMID 28302478]; dorsomorphin [PMID 27188386]; doxorubicin [PMID 25529476, 29803840]; lead(0) [PMID 28903495]; lipopolysaccharide [PMID 35811015]; mercury dibromide [PMID 26272509, 27188386]; methotrexate [PMID 24449571].
CDS1 is affected by phenylmercury acetate [PMID 26272509, 27188386]; propanal [PMID 26079696]; quercetin [PMID 21632981]; silicon dioxide [PMID 25895662]; sunitinib [PMID 31533062]; temozolomide [PMID 31758290]; trichostatin A [PMID 24935251, 26272509, 27188386]; triclosan [PMID 30510588]; valproic acid [PMID 21427059, 23179753, 24383497, 24935251, 25979313, 26272509 and 3 more].
CDS1 is in a complex with RORA.